One subsystem of iECO111_1330, a genome-scale metabolic model of Escherichia coli O111:H- str. 11128: 1 reaction and 2 genes.

reaction | equation | compartment | EC | gene rule | PMID
2,4-dihydroxyhept-2-ene-1,7-dioic acid aldolase | 2,4-Dihydroxyhept-2-enedioate -> Pyruvate + Succinic semialdehyde | cytosol | 4.1.2.52 | hpaI [ECO111_5209] and rhmA | -

Subsystem: Alternate Carbon metabolism